Receptor: PLDALPHA1
Organism: Arabidopsis thaliana
Protein name: Phospholipase D alpha 1

Ligands in cell-cell communication lists:
1. ACBP1 (Acyl-CoA-binding domain-containing protein 1): listed by PlantPhoneDB; from STRING; from BIOGRID
2. NPC1 (Non-specific phospholipase C1): listed by PlantPhoneDB; from STRING
3. NPC2 (Non-specific phospholipase C2): listed by PlantPhoneDB; from STRING
4. NPC6 (Non-specific phospholipase C6): listed by PlantPhoneDB; from STRING
5. PLA2-ALPHA (Phospholipase A2-alpha): listed by PlantPhoneDB; from STRING